PLCG2 (Homo sapiens): relations recorded in INOH
These relations were computed from reaction records, so a cited paper may support only one of the underlying steps. Where INOH names a whole class, such as kinases, every member is listed, tested or not.

PLCG2 has its phosphorylation controlled by ITK [PMID 11752630, 15184383].